Riboflavin biosynthesis in Shewanella baltica (strain OS195)

Class: Cofactor biosynthesis

Sub-pathway: 2-hydroxy-3-oxobutyl phosphate from D-ribulose 5-phosphate
Step 1 of 1: 3,4-dihydroxy-2-butanone 4-phosphate synthase, gene ribB (Sbal195_0139), UniProt A9KVB7, EC 4.1.99.12
  D-ribulose 5-phosphate = (2S)-2-hydroxy-3-oxobutyl phosphate + formate + H(+) [RHEA:18457]
  Cofactors: Mg(2+), Mn(2+)
  Function: Catalyzes the conversion of D-ribulose 5-phosphate to formate and 3,4-dihydroxy-2-butanone 4-phosphate.
  Evidence for the pathway: by sequence model

Sub-pathway: 5-amino-6-(D-ribitylamino)uracil from GTP
Step 1 of 4: GTP cyclohydrolase-2, gene ribA (Sbal195_1690), UniProt A9KXC4, EC 3.5.4.25
  GTP + 4 H2O = 2,5-diamino-6-hydroxy-4-(5-phosphoribosylamino)-pyrimidine + formate + 2 phosphate + 3 H(+) [RHEA:23704]
  Cofactors: Zn(2+)
  Function: Catalyzes the conversion of GTP to 2,5-diamino-6-ribosylamino-4(3H)-pyrimidinone 5'-phosphate (DARP), formate and pyrophosphate.
  Evidence for the pathway: by sequence model

Sub-pathway: riboflavin from 2-hydroxy-3-oxobutyl phosphate and 5-amino-6-(D-ribitylamino)uracil
Step 1 of 2: 6,7-dimethyl-8-ribityllumazine synthase, gene ribH (Sbal195_3300), UniProt A9KYJ1, EC 2.5.1.78
  (2S)-2-hydroxy-3-oxobutyl phosphate + 5-amino-6-(D-ribitylamino)uracil = 6,7-dimethyl-8-(1-D-ribityl)lumazine + phosphate + 2 H2O + H(+) [RHEA:26152]
  Function: Catalyzes the formation of 6,7-dimethyl-8-ribityllumazine by condensation of 5-amino-6-(D-ribitylamino)uracil with 3,4-dihydroxy-2-butanone 4-phosphate. This is the penultimate step in the biosynthesis of riboflavin.
  Evidence for the pathway: by sequence model
